Osmoregulated periplasmic glucans (OPGs) are oligosaccharides made of a limited number of units (524); D-glucose is the only constituent sugar; and glucose units are linked, at least partially, by β-glycosidic bonds. OPG concentration in the periplasm increases in response to a decrease of environmental osmolarity.

Synthesis of the OPG backbone is carried out by the products of 2 genes (mdoG and mdoH, in E. coli and relatives; ndvB and ndvA in S. meliloti and relatives).
MdoH catalizes production of linear β-1,2 polyglucose chains from the precursor UDP-glucose. MdoG's function is unclear but it is necessary to the polymerization.
A paralog of mdoG in E. coli, ydcG, now called mdoD, encodes a protein that alters the size of the glucose backbone.
The backbone can be modified by phosphoglycerol (by the MdoB protein in E. coli and the CgmB protein in S. meliloti) or succinylation (by the MdoC protein in E. coli and OpgC in S. meliloti).

These are the curators' notes on the SEED subsystem Synthesis of osmoregulated periplasmic glucans.